SynGO synapse annotation of Gabra1
GO-CAM causal activity model. Organism: Mus musculus.
Rationale: " To investigate the contribution of the α1 subunit to native GABAA-Rs, we analyzed miniature inhibitory postsynaptic currents (mIPSCs) in CA1 hippocampal pyramidal cells and interneurons from wild-type (WT) and α1 subunit knock-out (α1 KO) mice. mIPSCs recorded from interneurons and pyramidal cells obtained from α1 KO mice were detected less frequently, were smaller in amplitude, and decayed more slowly than mIPSCs recorded in neurons from WT mice. The effect of zolpidem was examined in view of its reported selectivity for receptors containing the α1 subunit. In interneurons and pyramidal cells from WT mice, zolpidem significantly increased mIPSC frequency, prolonged mIPSC decay, and increased mIPSC amplitude; those effects were diminished or absent in neurons from α1 KO mice. Nonstationary fluctuation analysis of mIPSCs indicated that the zolpidem-induced increase in mIPSC amplitude was associated with an increase in the number of open receptors rather than a change in the unitary conductance of individual channels. These data indicate that the α1 subunit is present at synapses on WT interneurons and pyramidal cells." Fig.1: "Characteristics of miniature inhibitory postsynaptic currents (mIPSCs) in interneurons." Fig.2: "Characteristics of mIPSCs in pyramidal cells. " Fig.3: "mIPSC reversal potential and block by bicuculline." Fig.4: "Zolpidem modulation of mIPSC properties in interneurons and pyramidal cells". Experimental description: "Production and initial characterization of GABAA-R α1 KO mice have been described "
Gene products: Gabra1

Annotated activities:
1. transmitter-gated monoatomic ion channel activity involved in regulation of postsynaptic membrane potential, enabled by Gabra1 [knockout, patch-clamp recording, pharmacological assay: PMID 12466441]
   occurs in: GABA-ergic synapse (part of hippocampal formation) [PMID 12466441]